Reaction: L-Glutamate + 5-Formiminotetrahydrofolate <-> 5,6,7,8-Tetrahydrofolate + N-Formimino-L-glutamate (SABIO-RK)

Sus scrofa: glutamate formimidoyltransferase (EC 2.1.2.5).
  5,6,7,8-Tetrahydrofolate + N-Formimino-L-glutamate => L-Glutamate + 5-Formiminotetrahydrofolate; rate law Michaelis-Menten; pH 7.2, 25 °C; Km(N-Formimino-L-glutamate) 0.011 M, Vmax 0.0004733 mol s^-1 g^-1, concentration(N-Formimino-L-glutamate) 0 to 0.07 M, concentration(5,6,7,8-Tetrahydrofolate) 0.00035 M
  5,6,7,8-Tetrahydrofolate + N-Formimino-L-glutamate => L-Glutamate + 5-Formiminotetrahydrofolate; rate law Michaelis-Menten; pH 7.2, 25 °C; Km(5,6,7,8-Tetrahydrofolate) 0.0001 M, concentration(5,6,7,8-Tetrahydrofolate) 0 to 0.001 M, Vmax 0.0004733 mol s^-1 g^-1, concentration(N-Formimino-L-glutamate) 0.005 M